Bile acid synthesis pathway (abbreviated) in SLS
Untargeted Metabolomic Analysis of Sjögren–Larsson Syndrome Reveals a Distinctive Pattern of Multiple Disrupted Biochemical Pathways. Hongying Daisy Dai, et al. Metabolites. 2023 Jun;13(6). PMC10301067, F3

Bile acid synthesis pathway (abbreviated) in SLS. Thirty-one metabolites were measured. Statistically significant metabolites in SLS are indicated by a number in parentheses corresponding to the ratio of mean SLS to mean control. Metabolites that lack an associated number were either not measured or did not differ between the groups. Red arrow indicates a feedback effect of bile acids on CYP7a1 gene expression. FXR, farnesoid X-receptor. CDCA, Chenodeoxycholic acid
